Oxygen-independent biosynthetic pathway of heme and heme d1 from uroproporphyrinogen III
Radical S-Adenosylmethionine Enzymes. Joan B. Broderick, et al. Chem Rev. 2014 Apr 23;114(8):4229-4317. PMC4002137, Figure 90

Oxygen-independent biosynthetic pathway of heme and heme d1 from uroproporphyrinogen III. Biosynthetic involvement of radical SAM enzymes and the transformation catalyzed is bolded in red, while nonradical SAM enzyme transformations are bolded in blue. Pathway-dependent transformations that do not strictly require radical SAM enzyme involvement are highlighted in purple.
